One subsystem of rhto, a genome-scale metabolic model of Rhodotorula toruloides: 4 reactions and 4 genes.

1. glutamate dehydrogenase (NAD), EC 1.4.1.2
   H2O + L-glutamate + NAD → 2-oxoglutarate + ammonium + H+ + NADH  (cytoplasm)
   Genes: RHTO_07718
   Note: Included by getModelFromHomology

2. glutamate dehydrogenase (NADP), EC 1.4.1.4
   2-oxoglutarate + ammonium + H+ + NADPH → H2O + L-glutamate + NADP(+)  (cytoplasm)
   Genes: RHTO_04650
   Note: Included by getModelFromHomology

3. glutamine synthetase, EC 6.3.1.2
   ammonium + ATP + L-glutamate → ADP + H+ + L-glutamine + phosphate  (cytoplasm)
   Genes: RHTO_00673
   Note: Included by getModelFromHomology

4. glutamate synthase (NADH2), EC 1.4.1.14
   2-oxoglutarate + H+ + L-glutamine + NADH → 2 L-glutamate + NAD  (cytoplasm)
   Genes: RHTO_00025
   Note: Included by getModelFromHomology

Subsystem: Nitrogen metabolism